MNXR197190: reaction in the MetaNetX namespace

Reaction: 2 indoxyl + O2 = indigo + 2 H2O
Mass and charge balanced.
Compounds:
- indoxyl (MNXM1368771; chebi:17840), C8H7NO, charge 0, SMILES OC1=CNC2=CC=CC=C12
- O2 (MNXM735438; chebi:15379), O2, charge 0, SMILES O=O
- indigo (MNXM18650; metacycM:CPD-10525), C16H10N2O2, charge 0, SMILES O=C1C2=C(C=CC=C2)N/C1=C1/NC2=C(C=CC=C2)C1=O
- H2O (WATER; mnx:WATER), H2O, charge 0, SMILES [H]O[H]

The same reaction in each source database:
- MetaCyc RXN-9820: 2 indoxyl + dioxygen => indigo + 2 H2O
